A compound

Properties
Formula: C4H6NO3R

Reactions
Acetyl-CoA + D-Amino acid <=> CoA + this compound (R02191, EC 2.3.1.36)

This compound is N-Acetyl-D-amino acid.
KEGG compound C03135

Comment
Generic compound in reaction hierarchy

Cross-references
PubChem: 6024
ChEBI: 21501
